Automatic matches of the figure's words to Homo sapiens gene names (unchecked): TNF, BID, FADD, TRADD, BCL2

Caption: Overview of apoptosis and the main anti-apoptotic molecules: Binding of death receptors (Fas, TNF-R, TRAIL-R) to their ligands (Fas-L, TNF, TRAIL) initiates the extrinsic apoptotic pathway. Association of adaptor molecules (FADD - Fas-associated death domain protein, TRADD–TNF receptor associated death domain protein) induces the formation of DISC (death inducing signaling complex), which activates caspase 8 and subsequently caspase 3. FLIP is the main anti-apoptotic molecule of this pathway, as it prevents caspase 8 activation. Release of cytochrome c from the mitochondria in response to cellular stress initiates the intrinsic apoptotic pathway. Cytochrome c associates with Apaf-1 and procaspase 9 to form the apoptosome, a multimeric protein complex that induces cleavage of inactive caspase 9 to its active form. Both pathways converge with activation of caspase 3, the main effector caspase. The two pathways are also connected by the ability of active caspase 8 to activate Bid (BH3-interacting domain death agonist) – tBid (truncated Bid) is a proapoptotic molecule that can induce release of cytochrome c from the mitochondria and thus initiate the intrinsic pathway. The two main antiapoptotic families are Bcl2 and IAPs. Anti-apoptotic Bcl2 members maintain mitochondrial integrity, while IAP can inactivate caspases. IAP activity is antagonized by Smac (also known as Diablo), a proapoptotic molecule released from the mitochondria [, , ].
Paper: Anti-Apoptotic Genes in the Survival of Monocytic Cells During Infection. Aurelia Busca, et al. Curr Genomics. 2009 Aug;10(5):306-317. PMC2729995, F1
Pathway figure: Apoptosis and the main anti-apoptotic molecules: Binding of death receptors (Fas, TNF-R, TRAIL-R) to their ligands (Fas-L, TNF, TRAIL) initiates the extrinsic apoptotic pathway
